Organism: Paulinella chromatophora (Freshwater filose amoeba)

Sub-pathway: protein N(6)-(lipoyl)lysine from octanoyl-[acyl-carrier-protein]
Step 2 of 2: Lipoyl synthase, organellar chromatophore, gene PCC_0559, UniProt B1X4X1, EC 2.8.1.8
  [[Fe-S] cluster scaffold protein carrying a second [4Fe-4S](2+) cluster] + N(6)-octanoyl-L-lysyl-[protein] + 2 oxidized [2Fe-2S]-[ferredoxin] + 2 S-adenosyl-L-methionine + 4 H(+) = [[Fe-S] cluster scaffold protein] + N(6)-[(R)-dihydrolipoyl]-L-lysyl-[protein] + 4 Fe(3+) + 2 hydrogen sulfide + 2 5'-deoxyadenosine + 2 L-methionine + 2 reduced [2Fe-2S]-[ferredoxin] [RHEA:16585]
  Cofactors: [4Fe-4S] cluster
  Location: Plastid, organellar chromatophore
  Evidence for the pathway: by sequence model

Pathway: protein lipoylation via endogenous pathway (protein modification) in Paulinella chromatophora (Freshwater filose amoeba).
